Peptidoglycan biosynthesis in Acinetobacter baumannii (strain ATCC 19606 / DSM 30007 / JCM 6841 / CCUG 19606 / CIP 70.34 / NBRC 109757 / NCIMB 12457 / NCTC 12156 / 81)

Class: Cell wall biogenesis

Member: Peptidoglycan D,D-transpeptidase MrdA, gene mrdA, UniProt D0C8Z9, EC 3.4.16.4
  Preferential cleavage: (Ac)2-L-Lys-D-Ala-|-D-Ala. Also transpeptidation of peptidyl-alanyl moieties that are N-acyl substituents of D-alanine.
  Cofactors: Zn(2+)
  Regulation: Inhibited by the beta-lactams sulbactam and piperacillin-tazobactam.
  Location: Cell inner membrane; Single-pass membrane protein
  Evidence for the pathway: by sequence model
